Reaction: a 3-O-[N-acetyl-beta-D-glucosaminyl-(1->3)-N-acetyl-alpha-D-galactosaminyl]-L-threonyl-[protein] + UDP-N-acetyl-alpha-D-glucosamine = 3-O-[N-acetyl-beta-D-glucosaminyl-(1->3)-[N-acetyl-beta-D-glucosaminyl-(1->6)]-N-acetyl-alpha-D-galactosaminyl]-L-threonyl-[protein] + UDP
Not balanced or not checked.
Compounds:
- a 3-O-[N-acetyl-beta-D-glucosaminyl-(1->3)-N-acetyl-alpha-D-galactosaminyl]-L-threonyl-[protein] (MNXM1090349; rheaG:11692)
- UDP-N-acetyl-alpha-D-glucosamine (MNXM1104529; chebi:57705), C17H25N3O17P2, charge -2, SMILES CC(=O)N[C@H]1[C@@H](OP(=O)([O-])OP(=O)([O-])OC[C@H]2O[C@@H](N3C=CC(=O)NC3=O)[C@H](O)[C@@H]2O)O[C@H](CO)[C@@H](O)[C@@H]1O
- 3-O-[N-acetyl-beta-D-glucosaminyl-(1->3)-[N-acetyl-beta-D-glucosaminyl-(1->6)]-N-acetyl-alpha-D-galactosaminyl]-L-threonyl-[protein] (MNXM1090883; rheaG:14413)
- UDP (MNXM1102128; chebi:58223), C9H11N2O12P2, charge -3, SMILES O=C1C=CN([C@@H]2O[C@H](COP(=O)([O-])OP(=O)([O-])[O-])[C@@H](O)[C@H]2O)C(=O)N1

The same reaction in each source database:
- Rhea: a 3-O-[N-acetyl-beta-D-glucosaminyl-(1->3)-N-acetyl-alpha-D-galactosaminyl]-L-threonyl-[protein] + UDP-N-acetyl-alpha-D-glucosamine = 3-O-[N-acetyl-beta-D-glucosaminyl-(1->3)-[N-acetyl-beta-D-glucosaminyl-(1->6)]-N-acetyl-alpha-D-galactosaminyl]-L-threonyl-[protein] + UDP + H(+)

Names: acetylgalactosaminyl-O-glycosyl-glycoprotein beta-1,6-N-acetylglucosaminyltransferase
EC numbers: 2.4.1.148 (acetylgalactosaminyl-O-glycosyl-glycoprotein beta-1,6-N-acetylglucosaminyltransferase)
Source identifiers: Rhea 56192
MetaNetX MNXR170660
